Mechanism by which GAA reduces fat deposition through miRNA-targeted gene regulatory signaling pathway
Effects of guanidinoacetic acid on gene expression in adipose tissue of broiler chickens: a differential expression analysis based on small RNA sequencing. Mengqian Liu, et al. Front Vet Sci. 2026 Jan 29;12(NA). PMC12894009, F7

The mechanism by which GAA reduces fat deposition through miRNA-targeted gene regulatory signaling pathway. Note “↑↓” indicates upregulation or downregulation; an upward arrow denotes upregulation of the target gene, while a downward arrow denotes downregulation of the target gene

Automatic matches of the figure's words to Homo sapiens gene names (unchecked): FASN, MTOR, MEF2D, GAA, TMEM35B, CDK6, APOC2, WNT3A
